# yqjHI

Organism: Bacillus subtilis 168
Source: DBTBS 4.1

Genes
Genes Synonyms Direction Genome position Function COG ID
yqjH
- 2482269..2483513 COG0389L
yqjI
- 2480750..2482159 COG0362G

Operon evidence: Northern blotting
Reference: BSORF
Comments: Northern blotting results in BSORF suggest the existence of an internal promoter in front of yqjI

Promoters

No Data

Terminator

Terminator sequence Absolute position Position from stop codon Free energy [kcal/mol] Downstream of
AGAAACCCCCGAAGCTCTTAAGCTTTGGGGGTTTTGTTATTAAGGA
     >>>>>>>>>>>    <<<<<<<<<<<
2480714..2480739
11..36
-21.0
yqjI
